One subsystem of iEKO11_1354, a genome-scale metabolic model of Escherichia coli KO11FL: 271 reactions and 7 genes (part 2 of 2).

135. Guanosine transport via diffusion (extracellular to periplasm)
   Guanosine [extracellular space] <-> Guanosine [periplasm]
   Genes: EKO11_3566 or EKO11_2901 or EKO11_2437 or EKO11_1540
   MetaNetX MNXR100433

136. Glutathione (ox) transport via diffusion (extracellular to periplasm)
   Oxidized glutathione [extracellular space] <-> Oxidized glutathione [periplasm]
   Genes: EKO11_3566 or EKO11_2901 or EKO11_2437 or EKO11_1540
   MetaNetX MNXR100443

137. Glycolate transport via diffusion (extracellular to periplasm)
   Glycolate [extracellular space] <-> Glycolate [periplasm]
   Genes: EKO11_3566 or EKO11_2901 or EKO11_2437 or EKO11_1540
   Rhea 29448, 29450; MetaNetX MNXR100333

138. Glutathione transport via diffusion (extracellular to periplasm)
   Reduced glutathione [extracellular space] <-> Reduced glutathione [periplasm]
   Genes: EKO11_3566 or EKO11_2901 or EKO11_2437 or EKO11_1540
   MetaNetX MNXR100449

139. Glycerol transport via diffusion (extracellular to periplasm)
   Glycerol [extracellular space] <-> Glycerol [periplasm]
   Genes: EKO11_3566 or EKO11_2901 or EKO11_2437 or EKO11_1540
   Rhea 29676, 29678; MetaNetX MNXR100343

140. GTP transport via diffusion (extracellular to periplasm)
   GTP [extracellular space] <-> GTP [periplasm]
   Genes: EKO11_3566 or EKO11_2901 or EKO11_2437 or EKO11_1540
   MetaNetX MNXR100462

141. Glycine transport via diffusion (extracellular to periplasm)
   Glycine [extracellular space] <-> Glycine [periplasm]
   Genes: EKO11_3566 or EKO11_2901 or EKO11_2437 or EKO11_1540
   MetaNetX MNXR100371

142. Hydrogen peroxide transport via diffusion (external)
   Hydrogen peroxide [extracellular space] <-> Hydrogen peroxide [periplasm]
   Genes: EKO11_3566 or EKO11_2901 or EKO11_2437 or EKO11_1540
   MetaNetX MNXR98640

143. H2O transport via diffusion (extracellular to periplasm)
   H2O [extracellular space] <-> H2O [periplasm]
   Genes: EKO11_2873 or EKO11_4487 or EKO11_1540 or EKO11_3566 or EKO11_2531 or EKO11_2437 or EKO11_2901 (can also be spontaneous)
   Rhea 29668, 29669; MetaNetX MNXR98641

144. GMP transport via diffusion (extracellular to periplasm)
   GMP [extracellular space] <-> GMP [periplasm]
   Genes: EKO11_2437 or EKO11_1540 or EKO11_3566 or EKO11_2901
   MetaNetX MNXR100386

145. H2s transport via diffusion (extracellular to periplasm)
   Hydrogen sulfide [extracellular space] <-> Hydrogen sulfide [periplasm]
   Genes: EKO11_3566 or EKO11_2901 or EKO11_2437 or EKO11_1540
   MetaNetX MNXR100494

146. Hydrogen transport via diffusion (extracellular to periplasm)
   Hydrogen [extracellular space] <-> Hydrogen [periplasm]
   Genes: EKO11_3566 or EKO11_2901 or EKO11_2437 or EKO11_1540
   MetaNetX MNXR100495

147. 3-hydroxycinnamic acid transport via diffusion (extracellular to periplasm)
   3-hydroxycinnamic acid [extracellular space] <-> 3-hydroxycinnamic acid [periplasm]
   Genes: EKO11_3566 or EKO11_2901 or EKO11_2437 or EKO11_1540
   MetaNetX MNXR100571

148. Mercury (Hg+2) transport via diffusion (extracellular to periplasm)
   Mercury charged 2 [extracellular space] <-> Mercury charged 2 [periplasm]
   Genes: EKO11_3566 or EKO11_2901 or EKO11_2437 or EKO11_1540
   Rhea 32815, 32817; MetaNetX MNXR100625

149. Iron (II) transport via diffusion (extracellular to periplasm)
   Fe2+ [extracellular space] <-> Fe2+ [periplasm]
   Genes: EKO11_3566 or EKO11_2901 or EKO11_2437 or EKO11_1540
   Rhea 28488, 28487; MetaNetX MNXR99505

150. L-histidine transport via diffusion (extracellular to periplasm)
   L-Histidine [extracellular space] <-> L-Histidine [periplasm]
   Genes: EKO11_3566 or EKO11_2901 or EKO11_2437 or EKO11_1540
   MetaNetX MNXR100649

151. L-idonate transport via diffusion (extracellular to periplasm)
   L-Idonate [extracellular space] <-> L-Idonate [periplasm]
   Genes: EKO11_3566 or EKO11_2901 or EKO11_2437 or EKO11_1540
   MetaNetX MNXR100804

152. L-homoserine transport via diffusion (extracellular to periplasm)
   L-Homoserine [extracellular space] <-> L-Homoserine [periplasm]
   Genes: EKO11_3566 or EKO11_2901 or EKO11_2437 or EKO11_1540
   MetaNetX MNXR100678

153. 3-(3-hydroxyphenyl)propionate transport via diffusion (extracellular to periplasm)
   3-(3-hydroxy-phenyl)propionate [extracellular space] <-> 3-(3-hydroxy-phenyl)propionate [periplasm]
   Genes: EKO11_2901 or EKO11_2437 or EKO11_1540 or EKO11_3566
   MetaNetX MNXR100697

154. L-isoleucine transport via diffusion (extracellular to periplasm)
   L-Isoleucine [extracellular space] <-> L-Isoleucine [periplasm]
   Genes: EKO11_3566 or EKO11_2901 or EKO11_2437 or EKO11_1540
   MetaNetX MNXR100824

155. IMP transport via diffusion (extracellular to periplasm)
   IMP [extracellular space] <-> IMP [periplasm]
   Genes: EKO11_3566 or EKO11_2901 or EKO11_2437 or EKO11_1540
   MetaNetX MNXR100831

156. Indole transport via diffusion (extracellular to periplasm)
   Indole [extracellular space] <-> Indole [periplasm]
   Genes: EKO11_3566 or EKO11_2901 or EKO11_2437 or EKO11_1540
   MetaNetX MNXR100836

157. Hexanoate transport via diffusion (extracellular to periplasm)
   Hexanoate (n-C6:0) [extracellular space] <-> Hexanoate (n-C6:0) [periplasm]
   Genes: EKO11_1540 or EKO11_3566 or EKO11_2901 or EKO11_2437
   MetaNetX MNXR100750

158. Inositol transport via diffusion (extracellular to periplasm)
   Myo-Inositol [extracellular space] <-> Myo-Inositol [periplasm]
   Genes: EKO11_3566 or EKO11_2901 or EKO11_2437 or EKO11_1540
   Rhea 32867, 32869; MetaNetX MNXR100848

159. Hypoxanthine transport via diffusion (extracellular to periplasm)
   Hypoxanthine [extracellular space] <-> Hypoxanthine [periplasm]
   Genes: EKO11_3566 or EKO11_2901 or EKO11_2437 or EKO11_1540
   MetaNetX MNXR100749

160. Proton transport via diffusion (extracellular to periplasm)
   H+ [extracellular space] <-> H+ [periplasm]
   Genes: EKO11_2901 or EKO11_2437 or EKO11_1540 or EKO11_3566
   Rhea 34980, 34981; MetaNetX MNXR100765

161. Isethionate transport via diffusion (extracellular to periplasm)
   Isethionic acid [extracellular space] <-> Isethionic acid [periplasm]
   Genes: EKO11_3566 or EKO11_2901 or EKO11_2437 or EKO11_1540
   MetaNetX MNXR100881

162. L-lactate transport via diffusion (extracellular to periplasm)
   L-Lactate [extracellular space] <-> L-Lactate [periplasm]
   Genes: EKO11_2901 or EKO11_2437 or EKO11_1540 or EKO11_3566
   Rhea 34989, 34988; MetaNetX MNXR100999

163. Potassium transport via diffusion (extracellular to periplasm)
   Potassium [extracellular space] <-> Potassium [periplasm]
   Genes: EKO11_3566 or EKO11_2901 or EKO11_2437 or EKO11_1540
   Rhea 29463, 29464; MetaNetX MNXR100950

164. L-alanyl-D-glutamate transport via diffusion (extracellular to periplasm)
   L-alanine-D-glutamate [extracellular space] <-> L-alanine-D-glutamate [periplasm]
   Genes: EKO11_1540 or EKO11_2437 or EKO11_3566 or EKO11_2901
   Rhea 35127, 35128; MetaNetX MNXR101003

165. Malate transport via diffusion (extracellular to periplasm)
   L-Malate [extracellular space] <-> L-Malate [periplasm]
   Genes: EKO11_3566 or EKO11_2901 or EKO11_2437 or EKO11_1540
   MetaNetX MNXR101367

166. L-alanyl-L-glutamate transport via diffusion (extracellular to periplasm)
   L-alanine-L-glutamate [extracellular space] <-> L-alanine-L-glutamate [periplasm]
   Genes: EKO11_1540 or EKO11_2437 or EKO11_3566 or EKO11_2901
   Rhea 35136, 35137; MetaNetX MNXR101005

167. Mannose 6-phosphate transport via diffusion (extracellular to periplasm)
   D-Mannose 6-phosphate [extracellular space] <-> D-Mannose 6-phosphate [periplasm]
   Genes: EKO11_3566 or EKO11_2901 or EKO11_2437 or EKO11_1540
   MetaNetX MNXR101385

168. 2-O-alpha-mannosyl-D-glycerate transport via diffusion (extracellular to periplasm)
   2(alpha-D-Mannosyl)-D-glycerate [extracellular space] <-> 2(alpha-D-Mannosyl)-D-glycerate [periplasm]
   Genes: EKO11_3566 or EKO11_2901 or EKO11_2437 or EKO11_1540
   MetaNetX MNXR101395

169. D-mannose transport via diffusion (extracellular to periplasm)
   D-Mannose [extracellular space] <-> D-Mannose [periplasm]
   Genes: EKO11_3566 or EKO11_2901 or EKO11_2437 or EKO11_1540
   MetaNetX MNXR101402

170. L-lysine transport via diffusion (extracellular to periplasm)
   L-Lysine [extracellular space] <-> L-Lysine [periplasm]
   Genes: EKO11_3566 or EKO11_2901 or EKO11_2437 or EKO11_1540
   MetaNetX MNXR101269

171. L-Lyxose transport via diffusion (extracellular to periplasm)
   L-Lyxose [extracellular space] <-> L-Lyxose [periplasm]
   Genes: EKO11_3566 or EKO11_2901 or EKO11_2437 or EKO11_1540
   MetaNetX MNXR101272

172. D-Malate transport via diffusion (extracellular to periplasm)
   D-Malate [extracellular space] <-> D-Malate [periplasm]
   Genes: EKO11_1540 or EKO11_2437 or EKO11_3566 or EKO11_2901
   MetaNetX MNXR101341

173. Melibiose transport via diffusion (extracellular to periplasm)
   Melibiose [extracellular space] <-> Melibiose [periplasm]
   Genes: EKO11_3566 or EKO11_2901 or EKO11_2437 or EKO11_1540
   MetaNetX MNXR138589

174. Methanol transport via diffusion (extracellular to periplasm)
   Methanol [extracellular space] <-> Methanol [periplasm]
   Genes: EKO11_2437 or EKO11_2901 or EKO11_1540 or EKO11_3566
   Rhea 34873, 34872; MetaNetX MNXR101464

175. Lactose transport via diffusion (extracellular to periplasm)
   Lactose [extracellular space] <-> Lactose [periplasm]
   Genes: EKO11_3566 or EKO11_2901 or EKO11_2437 or EKO11_1540
   MetaNetX MNXR101027

176. L-leucine transport via diffusion (extracellular to periplasm)
   L-Leucine [extracellular space] <-> L-Leucine [periplasm]
   Genes: EKO11_3566 or EKO11_2901 or EKO11_2437 or EKO11_1540
   MetaNetX MNXR101057

177. D-methionine transport via diffusion (extracellular to periplasm)
   D-Methionine [extracellular space] <-> D-Methionine [periplasm]
   Genes: EKO11_3566 or EKO11_2901 or EKO11_2437 or EKO11_1540
   Rhea 34913, 34912; MetaNetX MNXR101473

178. Manganese (Mn+2) transport via diffusion (extracellular to periplasm)
   Manganese [extracellular space] <-> Manganese [periplasm]
   Genes: EKO11_3566 or EKO11_2901 or EKO11_2437 or EKO11_1540
   Rhea 28702, 28699; MetaNetX MNXR101670

179. L-methionine S-oxide diffusion (extracellular)
   L-Methionine Sulfoxide [extracellular space] <-> L-Methionine Sulfoxide [periplasm]
   Genes: EKO11_3566 or EKO11_2901 or EKO11_2437 or EKO11_1540
   MetaNetX MNXR101483

180. L-methionine R-oxide diffusion (extracellular)
   L-methionine-R-sulfoxide [extracellular space] <-> L-methionine-R-sulfoxide [periplasm]
   Genes: EKO11_3566 or EKO11_2901 or EKO11_2437 or EKO11_1540
   MetaNetX MNXR138593

181. Molybdate transport via diffusion (extracellular to periplasm)
   Molybdate [extracellular space] <-> Molybdate [periplasm]
   Genes: EKO11_3566 or EKO11_2901 or EKO11_2437 or EKO11_1540
   Rhea 34909, 34907; MetaNetX MNXR101690

182. L-methionine transport via diffusion (extracellular to periplasm)
   L-Methionine [extracellular space] <-> L-Methionine [periplasm]
   Genes: EKO11_3566 or EKO11_2901 or EKO11_2437 or EKO11_1540
   MetaNetX MNXR101493

183. Magnesium (Mg+2) transport via diffusion (extracellular to periplasm)
   Magnesium [extracellular space] <-> Magnesium [periplasm]
   Genes: EKO11_3566 or EKO11_2901 or EKO11_2437 or EKO11_1540
   Rhea 29827, 29828; MetaNetX MNXR101507

184. Minocycline transport via diffusion (extracellular to periplasm)
   Minocycline [extracellular space] <-> Minocycline [periplasm]
   Genes: EKO11_2437 or EKO11_1540 or EKO11_2901 or EKO11_3566
   Rhea 35168, 35167; MetaNetX MNXR101582

185. Methanesulfonate transport via diffusion (extracellular to periplasm)
   Methanesulfonate [extracellular space] <-> Methanesulfonate [periplasm]
   Genes: EKO11_3566 or EKO11_2901 or EKO11_2437 or EKO11_1540
   MetaNetX MNXR101742

186. Nitrious oxide transport via diffusion (extracellular to periplasm)
   Nitrous oxide [extracellular space] <-> Nitrous oxide [periplasm]
   Genes: EKO11_3566 or EKO11_2901 or EKO11_2437 or EKO11_1540
   MetaNetX MNXR101797

187. Nicotinic acid transport via diffusion (extracellular to periplasm)
   Nicotinate [extracellular space] <-> Nicotinate [periplasm]
   Genes: EKO11_3566 or EKO11_2901 or EKO11_2437 or EKO11_1540
   MetaNetX MNXR101808

188. S-methyl-L-methionine transport via diffusion (extracellular to periplasm)
   S-Methyl-L-methionine [extracellular space] <-> S-Methyl-L-methionine [periplasm]
   Genes: EKO11_3566 or EKO11_2901 or EKO11_2437 or EKO11_1540
   MetaNetX MNXR101659

189. Lipoate transport via diffusion (extracellular to periplasm)
   Lipoate [extracellular space] <-> Lipoate [periplasm]
   Genes: EKO11_2437 or EKO11_1540 or EKO11_2901 or EKO11_3566
   Rhea 29755, 29758; MetaNetX MNXR101092

190. Mannitol transport via diffusion (extracellular to periplasm)
   D-Mannitol [extracellular space] <-> D-Mannitol [periplasm]
   Genes: EKO11_3566 or EKO11_2901 or EKO11_2437 or EKO11_1540
   MetaNetX MNXR101678

191. Sodium transport via diffusion (extracellular to periplasm)
   Sodium [extracellular space] <-> Sodium [periplasm]
   Genes: EKO11_3566 or EKO11_2901 or EKO11_2437 or EKO11_1540
   Rhea 34963, 34966; MetaNetX MNXR101804

192. Ammonia transport via diffusion (extracellular to periplasm)
   Ammonium [extracellular space] <-> Ammonium [periplasm]
   Genes: EKO11_3566 or EKO11_2901 or EKO11_2437 or EKO11_1540
   Rhea 28749, 28748; MetaNetX MNXR101950

193. Nickel transport via diffusion (extracellular to periplasm)
   Nickel [extracellular space] <-> Nickel [periplasm]
   Genes: EKO11_3566 or EKO11_2901 or EKO11_2437 or EKO11_1540
   Rhea 29833, 29831; MetaNetX MNXR101958

194. NMN transport via diffusion (extracellular to periplasm)
   NMN [extracellular space] <-> NMN [periplasm]
   Genes: EKO11_3566 or EKO11_2901 or EKO11_2437 or EKO11_1540
   Rhea 28485, 28483; MetaNetX MNXR101972

195. Nitrite transport via diffusion (extracellular to periplasm)
   Nitrite [extracellular space] <-> Nitrite [periplasm]
   Genes: EKO11_3566 or EKO11_2901 or EKO11_2437 or EKO11_1540
   Rhea 28983, 28986; MetaNetX MNXR101912

196. Nitrate transport via diffusion (extracellular to periplasm)
   Nitrate [extracellular space] <-> Nitrate [periplasm]
   Genes: EKO11_2437 or EKO11_3566 or EKO11_2901 or EKO11_1540
   Rhea 34924, 34926; MetaNetX MNXR101992

197. Nitric oxide transport via diffusion (extracellular to periplasm)
   Nitric oxide [extracellular space] <-> Nitric oxide [periplasm]
   Genes: EKO11_3566 or EKO11_2901 or EKO11_2437 or EKO11_1540
   MetaNetX MNXR101998

198. Superoxide anion transport via diffusion (extracellular to periplasm)
   Superoxide anion [extracellular space] <-> Superoxide anion [periplasm]
   Genes: EKO11_2437 or EKO11_1540 or EKO11_3566 or EKO11_2901
   MetaNetX MNXR102089

199. Oxygen transport via diffusion (extracellular to periplasm)
   O2 [extracellular space] <-> O2 [periplasm]
   Genes: EKO11_3566 or EKO11_2901 or EKO11_2437 or EKO11_1540
   MetaNetX MNXR102090

200. Octanoate transport via diffusion (extracellular to periplasm)
   Octanoate (n-C8:0) [extracellular space] <-> Octanoate (n-C8:0) [periplasm]
   Genes: EKO11_3566 or EKO11_2901 or EKO11_2437 or EKO11_1540
   Rhea 29761, 29762; MetaNetX MNXR99126

201. Ornithine transport via diffusion (extracellular to periplasm)
   Ornithine [extracellular space] <-> Ornithine [periplasm]
   Genes: EKO11_3566 or EKO11_2901 or EKO11_2437 or EKO11_1540
   MetaNetX MNXR102223

202. Orotate transport via diffusion (extracellular to periplasm)
   Orotate [extracellular space] <-> Orotate [periplasm]
   Genes: EKO11_1540 or EKO11_2437 or EKO11_2901 or EKO11_3566
   MetaNetX MNXR102230

203. Phenethylamine transport via diffusion (extracellular to periplasm)
   Phenethylamine [extracellular space] <-> Phenethylamine [periplasm]
   Genes: EKO11_3566 or EKO11_2901 or EKO11_2437 or EKO11_1540
   Rhea 29745, 29744; MetaNetX MNXR102462

204. Phenethylacetaldehyde transport via diffusion (extracellular to periplasm)
   Phenylacetaldehyde [extracellular space] <-> Phenylacetaldehyde [periplasm]
   Genes: EKO11_3566 or EKO11_2901 or EKO11_2437 or EKO11_1540
   MetaNetX MNXR102312

205. Pantothenate transport via diffusion (extracellular to periplasm)
   (R)-Pantothenate [extracellular space] <-> (R)-Pantothenate [periplasm]
   Genes: EKO11_3566 or EKO11_2901 or EKO11_2437 or EKO11_1540
   Rhea 34978, 34975; MetaNetX MNXR103051

206. Psicoselysine transporter via diffusion (extracellular)
   Psicoselysine [extracellular space] <-> Psicoselysine [periplasm]
   Genes: EKO11_1540 or EKO11_2437 or EKO11_3566 or EKO11_2901
   Rhea 28450, 28453; MetaNetX MNXR103228

207. Propanal transport via diffusion (extracellular to periplasm)
   Propanal [extracellular space] <-> Propanal [periplasm]
   Genes: EKO11_3566 or EKO11_2901 or EKO11_2437 or EKO11_1540
   MetaNetX MNXR103071

208. Propionate transport via diffusion
   Propionate (n-C3:0) [extracellular space] <-> Propionate (n-C3:0) [periplasm]
   Genes: EKO11_2437 or EKO11_2901 or EKO11_1540 or EKO11_3566
   MetaNetX MNXR103094

209. Phospho-L-serine transport via diffusion (extracellular to periplasm)
   O-Phospho-L-serine [extracellular space] <-> O-Phospho-L-serine [periplasm]
   Genes: EKO11_3566 or EKO11_2901 or EKO11_2437 or EKO11_1540
   MetaNetX MNXR103246

210. 3-phenylpropionate transport via diffusion (extracellular to periplasm)
   Phenylpropanoate [extracellular space] <-> Phenylpropanoate [periplasm]
   Genes: EKO11_3566 or EKO11_2901 or EKO11_2437 or EKO11_1540
   Rhea 29748, 29750; MetaNetX MNXR103136

211. Putrescine transport via diffusion (extracellular to periplasm)
   Putrescine [extracellular space] <-> Putrescine [periplasm]
   Genes: EKO11_3566 or EKO11_2901 or EKO11_2437 or EKO11_1540
   MetaNetX MNXR103339

212. Phosphonate transport via diffusion (extracellular to periplasm)
   Phosphonate [extracellular space] <-> Phosphonate [periplasm]
   Genes: EKO11_3566 or EKO11_2901 or EKO11_2437 or EKO11_1540
   MetaNetX MNXR103151

213. Pyridoxamine transport via diffusion (extracellular)
   Pyridoxamine [extracellular space] <-> Pyridoxamine [periplasm]
   Genes: EKO11_1540 or EKO11_2901 or EKO11_2437 or EKO11_3566
   Rhea 28468, 28467; MetaNetX MNXR103358

214. Pyridoxine transport via diffusion (extracellular)
   Pyridoxine [extracellular space] <-> Pyridoxine [periplasm]
   Genes: EKO11_1540 or EKO11_2901 or EKO11_2437 or EKO11_3566
   Rhea 28472, 28470; MetaNetX MNXR103364

215. L-phenylalanine transport via diffusion (extracellular to periplasm)
   L-Phenylalanine [extracellular space] <-> L-Phenylalanine [periplasm]
   Genes: EKO11_3566 or EKO11_2901 or EKO11_2437 or EKO11_1540
   Rhea 27952, 27951; MetaNetX MNXR102637

216. L-Prolinylglycine transport via diffusion (extracellular to periplasm)
   L-Prolinylglycine [extracellular space] <-> L-Prolinylglycine [periplasm]
   Genes: EKO11_3566 or EKO11_2901 or EKO11_2437 or EKO11_1540
   MetaNetX MNXR103191

217. Pyridoxal transport via diffusion (extracellular)
   Pyridoxal [extracellular space] <-> Pyridoxal [periplasm]
   Genes: EKO11_1540 or EKO11_2901 or EKO11_2437 or EKO11_3566
   Rhea 28462, 28465; MetaNetX MNXR103370

218. Pyruvate transport via diffusion (extracellular to periplasm)
   Pyruvate [extracellular space] <-> Pyruvate [periplasm]
   Genes: EKO11_3566 or EKO11_2901 or EKO11_2437 or EKO11_1540
   MetaNetX MNXR103384

219. L-proline transport via diffusion (extracellular to periplasm)
   L-Proline [extracellular space] <-> L-Proline [periplasm]
   Genes: EKO11_2437 or EKO11_1540 or EKO11_3566 or EKO11_2901
   MetaNetX MNXR103213

220. Quinate transport via diffusion (extracellular to periplasm)
   Quinate [extracellular space] <-> Quinate [periplasm]
   Genes: EKO11_1540 or EKO11_2437 or EKO11_3566 or EKO11_2901
   Rhea 35197, 35195; MetaNetX MNXR103397

221. Phosphate transport via diffusion (extracellular to periplasm)
   Phosphate [extracellular space] <-> Phosphate [periplasm]
   Genes: EKO11_3566 or EKO11_2901 or EKO11_2437 or EKO11_1540
   Rhea 32824, 32826; MetaNetX MNXR102871

222. Ribose 5-phosphate transport via diffusion (extracellular to periplasm)
   Alpha-D-Ribose 5-phosphate [extracellular space] <-> Alpha-D-Ribose 5-phosphate [periplasm]
   Genes: EKO11_3566 or EKO11_2901 or EKO11_2437 or EKO11_1540
   MetaNetX MNXR103411

223. D-sorbitol transport via diffusion (extracellular to periplasm)
   D-Sorbitol [extracellular space] <-> D-Sorbitol [periplasm]
   Genes: EKO11_3566 or EKO11_2901 or EKO11_2437 or EKO11_1540
   MetaNetX MNXR104288

224. Ribose transport via diffusion (extracellular to periplasm)
   D-Ribose [extracellular space] <-> D-Ribose [periplasm]
   Genes: EKO11_3566 or EKO11_2901 or EKO11_2437 or EKO11_1540
   MetaNetX MNXR104036

225. L-rhamnose transport via diffusion (extracellular to periplasm)
   L-Rhamnose [extracellular space] <-> L-Rhamnose [periplasm]
   Genes: EKO11_1540 or EKO11_3566 or EKO11_2901 or EKO11_2437
   Rhea 34995, 34998; MetaNetX MNXR104042

226. Selenate transport via diffusion (extracellular to periplasm)
   Selenate [extracellular space] <-> Selenate [periplasm]
   Genes: EKO11_2437 or EKO11_2901 or EKO11_1540 or EKO11_3566
   Rhea 34889, 34887; MetaNetX MNXR104327

227. L-serine transport via diffusion (extracellular to periplasm)
   L-Serine [extracellular space] <-> L-Serine [periplasm]
   Genes: EKO11_3566 or EKO11_2901 or EKO11_2437 or EKO11_1540
   Rhea 35033, 35034; MetaNetX MNXR104354

228. Selenite transport via diffusion (extracellular to periplasm)
   Selenite [extracellular space] <-> Selenite [periplasm]
   Genes: EKO11_2437 or EKO11_2901 or EKO11_1540 or EKO11_3566
   Rhea 34894, 34891; MetaNetX MNXR104325

229. SO2 transport via diffusion (extracellular to periplasm)
   Sulfur dioxide [extracellular space] <-> Sulfur dioxide [periplasm]
   Genes: EKO11_3566 or EKO11_2901 or EKO11_2437 or EKO11_1540
   MetaNetX MNXR104456

230. Sulfite transport via diffusion (extracellular to periplasm)
   Sulfite [extracellular space] <-> Sulfite [periplasm]
   Genes: EKO11_3566 or EKO11_2901 or EKO11_2437 or EKO11_1540
   MetaNetX MNXR104460

231. Sulfate transport via diffusion (extracellular to periplasm)
   Sulfate [extracellular space] <-> Sulfate [periplasm]
   Genes: EKO11_3566 or EKO11_2901 or EKO11_2437 or EKO11_1540
   Rhea 34983, 34984; MetaNetX MNXR104469

232. Shikimate transport via diffusion (extracellular to periplasm)
   Shikimate [extracellular space] <-> Shikimate [periplasm]
   Genes: EKO11_3566 or EKO11_2901 or EKO11_2437 or EKO11_1540
   MetaNetX MNXR104394

233. Spermidine transport via diffusion (extracellular to periplasm)
   Spermidine [extracellular space] <-> Spermidine [periplasm]
   Genes: EKO11_3566 or EKO11_2901 or EKO11_2437 or EKO11_1540
   Rhea 35040, 35039; MetaNetX MNXR104495

234. Thiocyanate transport via diffusion (extracellular to periplasm)
   Thiocyanate [extracellular space] <-> Thiocyanate [periplasm]
   Genes: EKO11_3566 or EKO11_2901 or EKO11_2437 or EKO11_1540
   MetaNetX MNXR104749

235. Succinate transport via diffusion (extracellular to periplasm)
   Succinate [extracellular space] <-> Succinate [periplasm]
   Genes: EKO11_3566 or EKO11_2901 or EKO11_2437 or EKO11_1540
   MetaNetX MNXR104619

236. Thymidine transport via diffusion (extracellular to periplasm)
   Thymidine [extracellular space] <-> Thymidine [periplasm]
   Genes: EKO11_3566 or EKO11_2901 or EKO11_2437 or EKO11_1540
   MetaNetX MNXR104821

237. Thiamine transport via diffusion (extracellular to periplasm)
   Thiamin [extracellular space] <-> Thiamin [periplasm]
   Genes: EKO11_3566 or EKO11_2901 or EKO11_2437 or EKO11_1540
   MetaNetX MNXR131128

238. Sucrose transport transport via diffusion (extracellular to periplasm)
   Sucrose [extracellular space] <-> Sucrose [periplasm]
   Genes: EKO11_3566 or EKO11_2901 or EKO11_2437 or EKO11_1540
   MetaNetX MNXR104641

239. Sulfoaceate transport via diffusion (extracellular to periplasm)
   Sulfoacetate [extracellular space] <-> Sulfoacetate [periplasm]
   Genes: EKO11_2437 or EKO11_1540 or EKO11_3566 or EKO11_2901
   MetaNetX MNXR104646

240. Phospho-L-threonine transport via diffusion (extracellular to periplasm)
   L-Threonine O-3-phosphate [extracellular space] <-> L-Threonine O-3-phosphate [periplasm]
   Genes: EKO11_3566 or EKO11_2901 or EKO11_2437 or EKO11_1540
   MetaNetX MNXR104845

241. D-tartrate transport via diffusion (extracellular to periplasm)
   D-tartrate [extracellular space] <-> D-tartrate [periplasm]
   Genes: EKO11_2437 or EKO11_1540 or EKO11_3566 or EKO11_2901
   Rhea 35199, 35200; MetaNetX MNXR104722

242. L-threonine transport via diffusion (extracellular to periplasm)
   L-Threonine [extracellular space] <-> L-Threonine [periplasm]
   Genes: EKO11_3566 or EKO11_2901 or EKO11_2437 or EKO11_1540
   Rhea 35022, 35020; MetaNetX MNXR104852

243. Thymine transport via diffusion (extracellular to periplasm)
   Thymine [extracellular space] <-> Thymine [periplasm]
   Genes: EKO11_2901 or EKO11_2437 or EKO11_1540 or EKO11_3566
   MetaNetX MNXR104853

244. Tartrate transport via diffusion (extracellular to periplasm)
   L-tartrate [extracellular space] <-> L-tartrate [periplasm]
   Genes: EKO11_3566 or EKO11_2901 or EKO11_2437 or EKO11_1540
   MetaNetX MNXR104724

245. Taurine transport via diffusion (extracellular to periplasm)
   Taurine [extracellular space] <-> Taurine [periplasm]
   Genes: EKO11_3566 or EKO11_2901 or EKO11_2437 or EKO11_1540
   MetaNetX MNXR104733

246. Trimethylamine N-oxide transport via diffusion (extracellular to periplasm)
   Trimethylamine N-oxide [extracellular space] <-> Trimethylamine N-oxide [periplasm]
   Genes: EKO11_3566 or EKO11_2901 or EKO11_2437 or EKO11_1540
   MetaNetX MNXR104882

247. Trimethylamine transport via diffusion (extracellular to periplasm)
   Trimethylamine [extracellular space] <-> Trimethylamine [periplasm]
   Genes: EKO11_3566 or EKO11_2901 or EKO11_2437 or EKO11_1540
   MetaNetX MNXR104884

248. Trehalose transport via diffusion (extracellular to periplasm)
   Trehalose [extracellular space] <-> Trehalose [periplasm]
   Genes: EKO11_3566 or EKO11_2901 or EKO11_2437 or EKO11_1540
   Rhea 17631, 17632; MetaNetX MNXR104933

249. L-tryptophan transport via diffusion (extracellular to periplasm)
   L-Tryptophan [extracellular space] <-> L-Tryptophan [periplasm]
   Genes: EKO11_3566 or EKO11_2901 or EKO11_2437 or EKO11_1540
   MetaNetX MNXR104949

250. Thiosulfate transport via diffusion (extracellular to periplasm)
   Thiosulfate [extracellular space] <-> Thiosulfate [periplasm]
   Genes: EKO11_3566 or EKO11_2901 or EKO11_2437 or EKO11_1540
   Rhea 32808, 32810; MetaNetX MNXR104966

251. Tetracycline transport via diffusion (extracellular to periplasm)
   Tetracycline [extracellular space] <-> Tetracycline [periplasm]
   Genes: EKO11_2437 or EKO11_1540 or EKO11_2901 or EKO11_3566
   Rhea 35242, 35240; MetaNetX MNXR104976

252. Tungstate transport via diffusion (extracellular to periplasm)
   Tungstate [extracellular space] <-> Tungstate [periplasm]
   Genes: EKO11_1540 or EKO11_2437 or EKO11_3566 or EKO11_2901
   Rhea 32842, 32841; MetaNetX MNXR104979

253. UDPgalactose transport via diffusion (extracellular to periplasm)
   UDPgalactose [extracellular space] <-> UDPgalactose [periplasm]
   Genes: EKO11_3566 or EKO11_2901 or EKO11_2437 or EKO11_1540
   MetaNetX MNXR105061

254. UDP-D-glucuronate transport via diffusion (extracellular to periplasm)
   UDP-D-glucuronate [extracellular space] <-> UDP-D-glucuronate [periplasm]
   Genes: EKO11_3566 or EKO11_2901 or EKO11_2437 or EKO11_1540
   MetaNetX MNXR105066

255. Tyramine transport via diffusion (extracellular to periplasm)
   Tyramine [extracellular space] <-> Tyramine [periplasm]
   Genes: EKO11_3566 or EKO11_2901 or EKO11_2437 or EKO11_1540
   MetaNetX MNXR104985

256. UDPglucose transport via diffusion (extracellular to periplasm)
   UDPglucose [extracellular space] <-> UDPglucose [periplasm]
   Genes: EKO11_3566 or EKO11_2901 or EKO11_2437 or EKO11_1540
   MetaNetX MNXR143086

257. Phopho-L-tyrosine transport via diffusion (extracellular to periplasm)
   Phosphotyrosine [extracellular space] <-> Phosphotyrosine [periplasm]
   Genes: EKO11_1540 or EKO11_3566 or EKO11_2901 or EKO11_2437
   MetaNetX MNXR104999

258. L-tyrosine transport via diffusion (extracellular to periplasm)
   L-Tyrosine [extracellular space] <-> L-Tyrosine [periplasm]
   Genes: EKO11_3566 or EKO11_2901 or EKO11_2437 or EKO11_1540
   MetaNetX MNXR105002

259. UDP-N-acetyl-D-glucosamine transport via diffusion (extracellular to periplasm)
   UDP-N-acetyl-D-glucosamine [extracellular space] <-> UDP-N-acetyl-D-glucosamine [periplasm]
   Genes: EKO11_3566 or EKO11_2901 or EKO11_2437 or EKO11_1540
   MetaNetX MNXR105021

260. UMP transport via diffusion (extracellular to periplasm)
   UMP [extracellular space] <-> UMP [periplasm]
   Genes: EKO11_2901 or EKO11_2437 or EKO11_1540 or EKO11_3566
   Rhea 27927, 27929; MetaNetX MNXR105127

261. Uracil transport via diffusion (extracellular to periplasm)
   Uracil [extracellular space] <-> Uracil [periplasm]
   Genes: EKO11_3566 or EKO11_2901 or EKO11_2437 or EKO11_1540
   Rhea 27320, 28622; MetaNetX MNXR105147

262. Urea transport via diffusion (extracellular to periplasm)
   Urea [extracellular space] <-> Urea [periplasm]
   Genes: EKO11_3566 or EKO11_2901 or EKO11_2437 or EKO11_1540
   Rhea 32802, 32799; MetaNetX MNXR105156

263. UDP-N-acetyl-D-galactosamine transport via diffusion (extracellular to periplasm)
   UDP-N-acetyl-D-galactosamine [extracellular space] <-> UDP-N-acetyl-D-galactosamine [periplasm]
   Genes: EKO11_3566 or EKO11_2901 or EKO11_2437 or EKO11_1540
   MetaNetX MNXR105046

264. L-xylulose transport via diffusion (extracellular to periplasm)
   L-Xylulose [extracellular space] <-> L-Xylulose [periplasm]
   Genes: EKO11_3566 or EKO11_2901 or EKO11_2437 or EKO11_1540
   MetaNetX MNXR138931

265. L-valine transport via diffusion (extracellular to periplasm)
   L-Valine [extracellular space] <-> L-Valine [periplasm]
   Genes: EKO11_3566 or EKO11_2901 or EKO11_2437 or EKO11_1540
   Rhea 29706, 29703; MetaNetX MNXR105190

266. D-xylose transport via diffusion (extracellular to periplasm)
   D-Xylose [extracellular space] <-> D-Xylose [periplasm]
   Genes: EKO11_3566 or EKO11_2901 or EKO11_2437 or EKO11_1540
   MetaNetX MNXR105270

267. Xanthine transport via diffusion (extracellular to periplasm)
   Xanthine [extracellular space] <-> Xanthine [periplasm]
   Genes: EKO11_3566 or EKO11_2901 or EKO11_2437 or EKO11_1540
   MetaNetX MNXR105226

268. Zinc (Zn+2) transport via diffusion (extracellular to periplasm)
   Zinc [extracellular space] <-> Zinc [periplasm]
   Genes: EKO11_3566 or EKO11_2901 or EKO11_2437 or EKO11_1540
   Rhea 29353, 29351; MetaNetX MNXR105280

269. XMP transport via diffusion (extracellular to periplasm)
   Xanthosine 5'-phosphate [extracellular space] <-> Xanthosine 5'-phosphate [periplasm]
   Genes: EKO11_3566 or EKO11_2901 or EKO11_2437 or EKO11_1540
   MetaNetX MNXR105231

270. Xanthosine transport via diffusion (extracellular to periplasm)
   Xanthosine [extracellular space] <-> Xanthosine [periplasm]
   Genes: EKO11_3566 or EKO11_2901 or EKO11_2437 or EKO11_1540
   MetaNetX MNXR105247

271. D-arabinose transport via diffusion (extracellular to periplasm)
   D Arabinose [extracellular space] <-> D Arabinose [periplasm]
   Genes: EKO11_3566 or EKO11_2901 or EKO11_2437 or EKO11_1540
   MetaNetX MNXR95912

Subsystem: Transport, Outer Membrane Porin